Novel Drugs with High Efficacy against Tumor Angiogenesis
Novel Drugs with High Efficacy against Tumor Angiogenesis. Shiyu Qi, et al. Int J Mol Sci. 2022 Jul;23(13):6934. PMC9267017, F1

VEGF signaling pathway. After the VEGF level reaches the maximal concentration level at the leading edge of the vascular sprout, it binds to VEGFR and induces the migration of endothelial tip cells. Once VEGFR is activated, it leads to a series of downstream pathways. The transduction of downstream Raf-MEK-MAPK, P13K/AKT, (ERK)1/2/FAK, and other signals affects endothelial cell proliferation and survival. PI3K/Akt signaling is responsible for the expression of other molecules required for tumor cell invasion and metastasis, including Cdc42, Rho, and Rac proteins. VEGFA can activate c-Src and Yes proteins through VEGFR and phosphorylated adhesion factors, such as VE-cadherin and β-catenin, in the presence of TSAd to increase the vascular permeability. Furthermore, activated endothelial nitric oxide synthase (eNOS) affects vascular permeability by releasing nitric oxide in blood vessels. VEGFR can activate the P38/MAPK signaling pathway through Nck and Fyn binding, induce changes in the cytoskeleton, and promote tube formation in endothelial cells. VEGF, vascular endothelial growth factor; and VEGFR, vascular endothelial growth factor receptor.

Automatic matches of the figure's words to Homo sapiens gene names (unchecked): FYN, CDC42, RHO, CTNNB1, CDH5
Automatic matches of the figure's words to Mus musculus gene names (unchecked): Fyn, Cdc42, Rho, Ctnnb1, Cdh5
